reduction in ovarian granulosa cells, Aromatase (Cyp19a1)
Key event 408, AOP-Wiki

Level of organisation: Cellular
Cell type: granulosa cell
Component: process aromatase activity (GO:0070330), object aromatase (PR:000006100), action decreased
Component: process mRNA transcription (GO:0009299), object aromatase (PR:000006100), action decreased
Downstream events: Reduction, 17beta-estradiol synthesis by ovarian granulosa cells
Taxa (evidence): rat (moderate), human (high), zebra fish (high), mouse (low)

Part of:
- Aromatase (Cyp19a1) reduction leading to impaired fertility in adult female (AOP 7, as molecular initiating event)

How it works:
Biological state
Aromatase (Cyp19a1, estrogen synthetase, estrogen synthase) is an enzyme responsible for a key step in the biosynthesis of estrogens, in particular it is responsible for conversion of C-19 androgens into C-18 estrogens (E R Simpson et al., 1994), (Ryan, 1982). It is a member of the cytochrome P450 superfamily (Ryan, 1982). The aromatase gene uses multiple promoters in a tissue-specific manner, resulting in a tissue-specific regulation of aromatase activity (Evan R Simpson, 2004). The cAMP/PKA/CREB pathway is considered to be the primary signalling cascade through which the gonadal Cyp19 promoter is regulated (Stocco, 2008).
Biological compartments
Aromatase in the specialized cells of the ovary, hypothalamus, and placenta has a crucial role in reproduction for mammalian and other vertebrates by converting androgens to estrogens. This enzyme is also present in various other tissues, such as skin, fat, bone marrow, liver, adrenals, and testes (Ryan, 1982).
General role in biology
The ovarian aromatase produces systemic and locally acting estrogens for general reproductive functions. The systemic estrogen produced by ovarian aromatase modulates the central nervous system and pituitary functions for the ovarian cycle and in spontaneously ovulating mammals it triggers the release of the ovulatory surge of luteinizing hormone (Ryan, 1982), (Hillier, 1985). Because only a single gene (CYP19) encodes aromatase in humans, targeted disruption of this gene or inhibition of its product effectively eliminates estrogen biosynthesis (Evan R Simpson et al., 2002). Much attention has been given to the regulation of the aromatase gene and its implication in the development and progression of human estrogen-dependent diseases, including breast cancer, endometrial cancer, and endometriosis, see review (Bulun et al., 2005).

How it is measured or detected:
Aromatase levels can be assayed by standard methods for assessment of gene expression levels like: q-PCR or direct protein levels: Western blot or ELISA. The level of aromatase as well as other steroidogenic protein can be measured in vitro cultured ovarian cells. The methods for culturing ovarian cells can be found in the Database Service on Alternative Methods to animal experimentation (DB-ALM): Culture of Human Cumulus Granulosa Cells [1], Granulosa and Theca Cell Culture Systems [2].
However, in early life stage zebrafish embryos are not practical to measure tissue-specific expression. In those cases, whole body measurements can be used as an indicator of this key event.

Taxonomic applicability:
Aromatase (CYP19) orthologs are known to be present in most of the vertebrates [see review (E R Simpson et al., 1994)]. In humans, CYP19 transcript is extensively distributed in tissues including ovaries, placenta, adipose, and brain (E R Simpson et al., 1994). In rodents, aromatase is restricted to the gonads and the brain (Stocco, 2008).

References:
Bulun, S. E., Lin, Z., Imir, G., Amin, S., Demura, M., Yilmaz, B., … Deb, S. (2005). Regulation of aromatase expression in estrogen-responsive breast and uterine disease: from bench to treatment. Pharmacological Reviews, 57(3), 359–83. doi:10.1124/pr.57.3.6
Hillier, S. G. (1985). Sex steroid metabolism and follicular development in the ovary. Oxford Reviews of Reproductive Biology, 7, 168–222.
Ryan, K. J. (1982). Biochemistry of aromatase: significance to female reproductive physiology. Cancer Research, 42(8 Suppl), 3342s–3344s.
Simpson, E. R. (2004). Aromatase: biologic relevance of tissue-specific expression. Seminars in Reproductive Medicine, 22(1), 11–23. doi:10.1055/s-2004-823023
Simpson, E. R., Clyne, C., Rubin, G., Boon, W. C., Robertson, K., Britt, K., … Jones, M. (2002). Aromatase--a brief overview. Annual Review of Physiology, 64, 93–127. doi:10.1146/annurev.physiol.64.081601.142703
Simpson, E. R., Mahendroo, M. S., Means, G. D., Kilgore, M. W., Hinshelwood, M. M., Graham-Lorence, S., … Michael, M. D. (1994). Aromatase cytochrome P450, the enzyme responsible for estrogen biosynthesis. Endocrine Reviews, 15(3), 342–55. doi:10.1210/edrv-15-3-342
Stocco, C. (2008). Aromatase expression in the ovary: hormonal and molecular regulation. Steroids, 73(5), 473–87. doi:10.1016/j.steroids.2008.01.017